epoxide hydrolase (EC 3.3.2.10): catalytic mechanism

Epoxide hydrolases convert epoxides into more soluble and less toxic products, an essential process within cells. As a result, these enzymes have been found in a wide variety of organisms. Their ability to react enantioselectively with industrially important epoxides makes epoxide hydrolases promising bio-catalysts for the preparation of enantiomerically pure epoxides, and/or their corresponding vicinal diols.
Reference protein: O31243
Reaction: oxirane (CHEBI:27561) + water (CHEBI:15377) => ethylene glycol (CHEBI:30742)

Mechanism proposal 1 (rating 3 of 3): The mechanism involves two steps. In the first reaction an ester bond is formed between the enzyme and substrate by attack of the nucleophilic Asp 107 on the primary carbon of the substrate; in the second step this ester bond is hydrolysed by a water molecule, activated by the His275/Asp246 pair. The anionic tetrahedral intermediate is stabilised by hydrogen bond interactions with the backbone amide nitrogens of Phe 108 and Trp 38.
Step 1. Asp107 initiates a nucleophilic attack on the epoxide, forming an covalently bound intermediate with concommittant abstraction of a proton from Tyr215.
Step 2. His275 abstracts a proton from the substrate water, which attacks the bound aspartate residue.
Step 3. The oxyanion collapses, eliminating the product and re-forming the asparate residue.
Chemical components: bimolecular nucleophilic addition, enzyme-substrate complex formation, inferred reaction step, overall product formed, native state of enzyme regenerated, enzyme-substrate complex cleavage, unimolecular elimination by the conjugate base, overall reactant used, proton transfer
References: The X-ray Structure of Epoxide Hydrolase from Agrobacterium radiobacter AD1: AN ENZYME TO DETOXIFY HARMFUL EPOXIDES (PMID:10329649); Soybean epoxide hydrolase: identification of the catalytic residues and probing of the reaction mechanism with secondary kinetic isotope effects. (PMID:15596432); Determinants of reactivity and selectivity in soluble epoxide hydrolase from quantum mechanics/molecular mechanics modeling. (PMID:22280021)

Catalytic residues:
- Phe108 (Phe108 in PDB 1ehy chain A, CATH 3.40.50.1820), main-N: electrostatic stabiliser
- Tyr152 (Tyr152 in PDB 1ehy chain A, CATH 3.40.50.1820): electrostatic stabiliser, increase basicity
- Asp107 (Asp107 in PDB 1ehy chain A, CATH 3.40.50.1820): covalently attached, electrofuge, electrophile, increase acidity, nucleophile
- His275 (His275 in PDB 1ehy chain A, CATH 3.40.50.1820): proton acceptor, proton donor
- Trp38 (Trp38 in PDB 1ehy chain A, CATH 3.40.50.1820), main-N: electrostatic stabiliser
- Asp246 (Asp246 in PDB 1ehy chain A, CATH 3.40.50.1820): electrostatic stabiliser, increase basicity
- Tyr215 (Tyr215 in PDB 1ehy chain A, CATH 3.40.50.1820): proton acceptor, proton donor
